Reaction class: C1c-C5a:N1a+*-*+O5a:C6a+C6a-C6a+C6a
KEGG reaction class RC00821 (atom-type changes at the reaction centre, the different atoms and the matched atoms)

## Substrate-product pairs
  Oxomalonate / Aminomalonate

## Reactions
  Pyruvate + Aminomalonate <=> L-Alanine + Oxomalonate (R02970)
